Kinetic measurements of one enzymatic reaction
Saccharomyces cerevisiae: Acting on ester bonds (EC 3.1), IAH1 (P41734). Source: Purification and characterization of isoamyl acetate-hydrolyzing esterase encoded by the IAH1 gene of Saccharomyces cerevisiae from a recombinant Escherichia coli (PMID 10855721).
  forward direction; recombinant; pH 7, 25 °C; Km(Isobutyl acetate) 0.0153 M, concentration(Isobutyl acetate) 0 to 0.1 M

Reaction: H2O + Isobutyl acetate <-> Acetate + Isobutanol (SABIO-RK)